Regulated entity: hsa-miR-200c-3p
Type: microRNA
Organism: Homo sapiens
Identifier: URS0000192F9C_9606

Curated causal relations that act on it:
1. TWIST1 (Twist-related protein 1) destabilizes hsa-miR-200c-3p (microRNA) by post transcriptional regulation.
  Evidence (PMID 20473948; Homo sapiens): The miR-200 family (miR-200a, -200b, -200c, -141 and -429) and miR-205 are frequently silenced in advanced cancer and have been implicated in epithelial to mesenchymal transition (EMT) and tumor invasion by targeting the transcriptional repressors of E-cadherin, ZEB1 and ZEB2. ZEB1 is also known to repress miR-200c-141 transcription in a negative feedback loop, but otherwise little is known about the transcriptional regulation of the miR-200 family and miR-205. TWIST1 associates directly with the miR-200 and miR-205 promoters, and may act as a repressor of miR-200 and miR-205 expression.